Pathway: GMP biosynthesis
Organism: Rippkaea orientalis (strain PCC 8801 / RF-1) (Cyanothece sp. (strain PCC 8801))

Class: Purine metabolism

Sub-pathway: GMP from XMP (L-Gln route)
Step 1 of 1: GMP synthase [glutamine-hydrolyzing], gene guaA (PCC8801_0694), UniProt B7JXM2, EC 6.3.5.2
  XMP + L-glutamine + ATP + H2O = GMP + L-glutamate + AMP + diphosphate + 2 H(+) [RHEA:11680]
  Evidence for the pathway: by sequence model
